a 3beta-hydroxysteroid + a triacylglycerol = a 3beta-hydroxysteroid ester + a 1,3-diacylglycerol
Rhea reaction RHEA:78199

Left side:
- a 3beta-hydroxysteroid [3β-hydroxy steroid]: CHEBI:36836; formula C19H31OR, charge 0; SMILES *C1CCC2C3CCC4C[C@@H](O)CCC4(C)C3CCC12C
- a triacylglycerol [triglyceride]: CHEBI:17855; formula C6H5O6R3, charge 0; SMILES [1*]C(=O)OCC(COC([3*])=O)OC([2*])=O
Right side:
- a 3beta-hydroxysteroid ester [3β-hydroxysterol ester]: CHEBI:13610; formula C20H30O2R2, charge 0; SMILES *C(=O)O[C@H]1CCC2(C)C(CCC3C4CCC(*)C4(C)CCC32)C1
- a 1,3-diacylglycerol [1,3-diglyceride]: CHEBI:47777; formula C5H6O5R2, charge 0; SMILES [1*]C(=O)OCC(O)COC([2*])=O
Reaction SMILES (left to right): *C1CCC2C3CCC4C[C@@H](O)CCC4(C)C3CCC12C.[1*]C(=O)OCC(COC([3*])=O)OC([2*])=O>>*C(=O)O[C@H]1CCC2(C)C(CCC3C4CCC(*)C4(C)CCC32)C1.[1*]C(=O)OCC(O)COC([2*])=O
Status: preliminary, chemically balanced.
Gene Ontology function: GO:0047197 triglyceride-sterol O-acyltransferase activity
Specific form of: a 3beta-hydroxysteroid + a triacylglycerol = a 3beta-hydroxysteroid ester + a diacylglycerol (RHEA:16897)
